EC 1.1.1.184: carbonyl reductase (NADPH)

Reaction catalysed:
- a secondary alcohol + NADP(+) = a ketone + NADPH + H(+)
Other names: aldehyde reductase I; NADPH-dependent carbonyl reductase; prostaglandin 9-ketoreductase; xenobiotic ketone reductase
Comments:
- Acts on a wide range of carbonyl compounds, including quinones, aromatic aldehydes, ketoaldehydes, daunorubicin, and prostaglandins E and F, reducing them to the corresponding alcohol.
- Si-specific with respect to NADPH (cf. EC 1.1.1.2).
Class: Oxidoreductases (EC 1.-.-.-) > Acting on the CH-OH group of donors (EC 1.1.-.-) > With NAD(+) or NADP(+) as acceptor (EC 1.1.1.-)
Rhea reactions: a secondary alcohol + NADP(+) = a ketone + NADPH + H(+) (RHEA:19257)

Swiss-Prot proteins (26 in 11 organisms):
- Bos taurus (Bovine): CBR1 (Q3SZD7), DHRS4 (Q8SPU8)
- Caenorhabditis elegans: dhrs-4 (G5EGA6)
- Homo sapiens (Human): CBR1 (P16152), CBR3 (O75828), DHRS4 (Q9BTZ2)
- Lodderomyces parapsilosis (strain CDC 317 / ATCC MYA-4646) (Yeast) (Candida parapsilosis): ADH (G8BHG6), SOU2 (G8BHG7), SCR2 (G8BHG4), SCR3 (G8BHG5)
- Macaca fascicularis (Crab-eating macaque) (Cynomolgus monkey): CBR1 (Q8MI29)
- Mus musculus (Mouse): Cbr1 (P48758), Cbr2 (P08074), Cbr3 (Q8K354), Dhrs4 (Q99LB2)
- Oryctolagus cuniculus (Rabbit): CBR1 (P47844), DHRS4 (Q9GKX2)
- Pongo abelii (Sumatran orangutan) (Pongo pygmaeus abelii): CBR1 (Q5RCU5), DHRS4 (Q5RCF8)
- Rattus norvegicus (Rat): Cbr1 (P47727), Cbr3 (B2GV72), Dhrs4 (Q8VID1)
- Sus scrofa (Pig): CBR1 (Q28960), CBR2 (Q29529), DHRS4 (Q8WNV7)
- Synechocystis sp. (strain ATCC 27184 / PCC 6803 / Kazusa): slr0942 (P74308)
